MNXR106086: Resistance-Nodulation-Cell Division (RND)

Reaction: hydrogencarbonate [side 1] + S-glutathionyl-ethacrynic-acid [side 1] + taurolithocholate 3-sulfate [side 2] = hydrogencarbonate [side 2] + S-glutathionyl-ethacrynic-acid [side 2] + taurolithocholate 3-sulfate [side 1]
Mass and charge balanced. Transport between compartments.
Compounds:
- hydrogencarbonate (MNXM1094693; chebi:17544), CHO3, charge -1, SMILES [H]OC(=O)[O-]
- S-glutathionyl-ethacrynic-acid (MNXM162248; biggM:HC02201), C23H27Cl2N3O9S, charge 0, SMILES C=C(CC)C(=O)C1=C(Cl)C(Cl)=C(OCC(=O)SC[C@H](NC(=O)CC[C@H](N)C(=O)O)C(=O)NCC(=O)O)C=C1
- taurolithocholate 3-sulfate (MNXM1950; chebi:58301), C26H43NO8S2, charge -2, SMILES C[C@H](CCC(=O)NCCS(=O)(=O)[O-])[C@H]1CC[C@H]2[C@@H]3CC[C@@H]4C[C@H](OS(=O)(=O)[O-])CC[C@]4(C)[C@H]3CC[C@]12C
EC numbers: 2.A.60.1.14

The same reaction in each source database:
- BiGG r2189 (Resistance-Nodulation-Cell Division (RND)): Bicarbonate [extracellular] + 2-[(4R)-4-[(1S,2S,5R,7R,10R,11S,14R,15R)-2,15-dimethyl-5-(sulfonatooxy)tetracyclo[8.7.0.0^{2,7}.0^{11,15}]heptadecan-14-yl]pentanamido]ethane-1-sulfonate [cytosol] + S-glutathionyl-ethacrynic-acid [extracellular] = Bicarbonate [cytosol] + 2-[(4R)-4-[(1S,2S,5R,7R,10R,11S,14R,15R)-2,15-dimethyl-5-(sulfonatooxy)tetracyclo[8.7.0.0^{2,7}.0^{11,15}]heptadecan-14-yl]pentanamido]ethane-1-sulfonate [extracellular] + S-glutathionyl-ethacrynic-acid [cytosol]
